MNXR205301: reaction in the MetaNetX namespace

Reaction: (24E)-3alpha,7alpha-dihydroxy-5beta-cholest-24-en-26-oyl-CoA + H2O2 = (25S)-3alpha,7alpha-Dihydroxy-5beta-cholestanoyl-CoA + O2
Mass and charge balanced.
Compounds:
- (24E)-3alpha,7alpha-dihydroxy-5beta-cholest-24-en-26-oyl-CoA (MNXM1104117; chebi:87700), C48H74N7O19P3S, charge -4, SMILES C/C(=C\CC[C@@H](C)[C@H]1CC[C@H]2[C@@H]3[C@H](O)C[C@@H]4C[C@H](O)CC[C@]4(C)[C@H]3CC[C@]12C)C(=O)SCCNC(=O)CCNC(=O)[C@H](O)C(C)(C)COP(=O)([O-])OP(=O)([O-])OC[C@H]1O[C@@H](N2C=NC3=C2N=CN=C3N)[C@H](O)[C@@H]1OP(=O)([O-])[O-]
- H2O2 (MNXM732620; chebi:16240), H2O2, charge 0, SMILES [H]OO[H]
- (25S)-3alpha,7alpha-Dihydroxy-5beta-cholestanoyl-CoA (MNXM1560519; vmhM:M00617), C48H76N7O19P3S, charge -4, SMILES C[C@H](CCC[C@H](C)C(=O)SCCN=C([O-])CCN=C([O-])C(O)C(C)(C)COP(=O)(O)OP(=O)(O)OC[C@H]1OC(N2C=NC3=C(N)N=CN=C32)C(O)C1OP(=O)([O-])[O-])[C@H]1CC[C@H]2C3[C@H](O)C[C@@H]4C[C@H](O)CCC4(C)[C@H]3CCC12C
- O2 (MNXM735438; chebi:15379), O2, charge 0, SMILES O=O

The same reaction in each source database:
- VMH HMR_1704: O2 + (25S)-3alpha,7alpha-Dihydroxy-5beta-cholestanoyl-CoA => Hydrogen peroxide + 3alpha,7alpha-Dihydroxy-5beta-cholest-24-enoyl-CoA
